A compound

[Properties]
Formula: C20H14O2
Exact mass: 286.0994
Mol weight: 286.32

[Reactions]
Benzo[a]pyrene + Oxygen + NADH + H+ <=> this compound + NAD+ (R09159, EC 1.14.12.12)
this compound + NAD+ <=> 9,10-Dihydroxybenzo[a]pyrene + NADH + H+ (R09183, EC 1.3.1.29)

[Pathways]
Polycyclic aromatic hydrocarbon degradation (map00624)
Microbial metabolism in diverse environments (map01120)

Name of this compound: Benzo[a]pyrene-cis-9,10-dihydrodiol
KEGG compound C18276

[Cross-references]
CAS: 56484-47-0
PubChem: 103061458
